GPI12 (SGD:S000004894)
Organism: Saccharomyces cerevisiae S288C
Type: Gene Ontology causal activity model

Annotated activities:
- GPI12 has N-acetylglucosaminylphosphatidylinositol deacetylase activity [direct assay: PMID 10085243]
- GPI12 acts in GPI anchor biosynthetic process [sequence similarity: PMID 10085243]
- GPI12 has zinc ion binding [automatically integrated combinatorial: PMID 30358795]
Other statements:
- GPI12 (located in cytoplasm) [high throughput direct assay: PMID 14562095]
- GPI12 (located in endoplasmic reticulum) [high throughput direct assay: PMID 26928762]